iberin
Rattus norvegicus, Comparative Toxicogenomics Database, MeSH C082585

Iberin results in increased activity of protein:
- Cat, Gsr, Hmox1, Nqo1 (PMID 22664424)

Iberin results in increased expression of mRNA:
- Hmox1, Nqo1 (PMID 22664424)

Iberin results in increased expression of protein:
- Hmox1, Nfe2l2 (PMID 22664424)

Iberin results in decreased activity of protein:
- Cyp3a2 (PMID 22664424)

Iberin results in decreased expression of mRNA:
- Cyp3a2 (PMID 22664424)

Interactions in context:
- iberin results in decreased activity of [CYP1A2 protein co-treated with CYP1A1 protein] (PMID 22664424)
